bicyclogermacrene synthase
KEGG ortholog K21980
Symbol: TPS4
EC: 4.2.3.100

References:
* Crocoll C et al. Terpene synthases of oregano (Origanum vulgare L.) and their roles in the pathway and regulation of terpene biosynthesis.
